THAP2
Organism: Homo sapiens
Identifier: Q9H0W7
Protein name: THAP domain-containing protein 2

Regulation collected from pathway and interaction resources:
hsa-miR-100 targets the mRNA of THAP2 [miRTarBase; PMID 23778488]

Intercellular roles and location: intracellular